MNXR133276: glutamate--cysteine ligase

Reaction: 3-cyano-L-alanine (MNXM1105116) + ATP (MNXM3) + L-glutamate (MNXM741173) = gamma-glutamyl-beta-cyanoalanine (MNXM11629) + ADP (MNXM40333) + phosphate (MNXM9)
Mass and charge balanced.
Compounds:
- 3-cyano-L-alanine (MNXM1105116; chebi:77860), C4H6N2O2, charge 0, SMILES N#CC[C@H]([NH3+])C(=O)[O-]
- ATP (MNXM3; chebi:30616), C10H12N5O13P3, charge -4, SMILES NC1=NC=NC2=C1N=CN2[C@@H]1O[C@H](COP(=O)([O-])OP(=O)([O-])OP(=O)([O-])[O-])[C@@H](O)[C@H]1O
- L-glutamate (MNXM741173; chebi:29985), C5H8NO4, charge -1, SMILES [NH3+][C@@H](CCC(=O)[O-])C(=O)[O-]
- gamma-glutamyl-beta-cyanoalanine (MNXM11629; chebi:10565), C9H13N3O5, charge 0, SMILES N#CC[C@H](NC(=O)CC[C@H](N)C(=O)O)C(=O)O
- ADP (MNXM40333; chebi:456216), C10H12N5O10P2, charge -3, SMILES NC1=NC=NC2=C1N=CN2[C@@H]1O[C@H](COP(=O)([O-])OP(=O)([O-])[O-])[C@@H](O)[C@H]1O
- phosphate (MNXM9; chebi:43474), HO4P, charge -2, SMILES [H]OP(=O)([O-])[O-]
EC numbers: 6.3.2.2 (glutamate--cysteine ligase)

The same reaction in each source database:
- SABIO-RK 7202: ATP + L-Glutamate + 3-Cyano-L-alanine = ADP + Phosphate + L-gamma-Glutamyl-L-beta-cyanoalanine
